# Lysine regulon

Organism: Bacillus clausii KSM-K16
Source: RegPrecise 3
Regulator type: RNA regulatory element
Size: 2 genes in 2 operons
Method: comparative genomics reconstruction; positions are relative to the first gene's start codon

Regulated operons:
- lysW. Element: CAGATGGGGTAGAGG... at -264 (score 114). Genes: lysW (ABC2952): Predicted lysine transporter, NhaC family.
- dapA. Element: GTGAGAGTAGAGGCG... at -270 (score 96.7). Genes: dapA (ABC2030): Dihydrodipicolinate synthase (EC 4.2.1.52).

Biological process: Lysine biosynthesis
Effector: Lysine
Regulator family: RF00168
Regulog: Lysine - Bacillales
